Activation of NIMA Kinases NEK9, NEK6, NEK7

Organism: Homo sapiens
Source: Reactome R-HSA-2980767

NEK6 and NEK7 are activated during mitosis by another NIMA family kinase, NEK9 (Belham et al. 2003, Richards et al. 2009), which is activated by CDK1- and PLK1-mediated phosphorylation (Roig et al. 2002, Bertran et al. 2011).
PMID: 21642957, 12840024, 19941817, 12101123

Parent pathway: Nuclear Envelope Breakdown

Steps in order:

(1) CDK1:CCNB phosphorylates NEK9
p-T333-NEK9 homodimer + 6 ATP → 6 ADP + p-3S,T-NEK9
Takes place in: cytosol
Catalysed by: CCNB1,CCNB2:p-T161-CDK1, cyclin-dependent protein serine/threonine kinase activity (EC 2.7.11.22)
NEK9 functions as a homodimer and becomes catalytically active in mitosis through phosphorylation (Roig et al. 2002). While threonine T333 of NEK9 is phosphorylated in both interphase and mitotic cells (Roig et al. 2005, Bertran et al. 2011), serine residues S29, S750 and S869 of NEK9 are phosphorylated only in mitotic cells. S29, S750 and S869 sites are proline directed and match the CDK1 consensus sequence (Bertran et al. 2011). CDK1:CCNB complex was shown to phosphorylate NEK9 in vitro (Roig et al. 2002).
Where:
  p-T333-NEK9 homodimer = complex of 2 p-T333-NEK9
  p-T333-NEK9: with O-phospho-L-threonine at 333
  p-3S,T-NEK9 (as a complex) = complex of 2 p-3S,T-NEK9
  p-3S,T-NEK9: with O-phospho-L-serine at 29, O-phospho-L-threonine at 333, O-phospho-L-serine at 750, O-phospho-L-serine at 869
  CCNB1,CCNB2:p-T161-CDK1 = any of CCNB1:p-T161-CDK1, CCNB2:p-T161-CDK1
  CCNB1:p-T161-CDK1 = complex of CCNB1, p-T161-CDK1
  p-T161-CDK1: with O-phospho-L-threonine at 161
  CCNB2:p-T161-CDK1 = complex of CCNB2, p-T161-CDK1
PMID: 21642957, 16079175, 12101123
Follows, from another pathway: Dephosphorylation of cytoplasmic Cyclin B1/B2:phospho-Cdc2 (Thr 14, Tyr 15) complexes by CDC25B (in Cyclin A/B1/B2 associated events during G2/M transition)
Leads to: step 2

(2) PLK1 phosphorylates NEK9
2 ATP + p-3S,T-NEK9 → p-3S,2T-NEK9 + 2 ADP
Takes place in: cytosol
Catalysed by: p-T210-PLK1, protein serine/threonine kinase activity (EC 2.7.11.-)
NEK9 serine residues S29, S750 and S869, which are likely targets of CDK1:CCNB-mediated phosphorylation in mitosis, can be recognized by the polo-box domain (PBD) of PLK1 when phosphorylated. Phosphorylation of S869 appears to be crucial for the interaction of NEK9 and PLK1 (Bertran et al. 2011). PLK1 phosphorylates threonine T210 of NEK9 in vitro. T210 is located in the kinase activation loop of NEK9 and T210 phosphorylation is necessary for NEK9 kinase activity. While T210 can be autophosphorylated in vitro, when NEK9 is incubated in the presence of excess ATP and Mg2+ (Roig et al. 2005), mitotic phosphorylation of T210 requires both CDK1 and PLK1 activity (Bertran et al. 2011).
Where:
  p-3S,2T-NEK9 (as a complex) = complex of 2 p-3S,2T-NEK9
  p-3S,2T-NEK9: with O-phospho-L-serine at 29, O-phospho-L-threonine at 210, O-phospho-L-threonine at 333, O-phospho-L-serine at 750, O-phospho-L-serine at 869
  p-T210-PLK1: with O-phospho-L-threonine at 210
PMID: 21642957, 16079175
Follows, from another pathway: PLK1 phosphorylates BORA (in Regulation of PLK1 Activity at G2/M Transition)
Leads to: step 3

(3) NEK9 binds NEK6/NEK7 in the cytosol
p-3S,2T-NEK9 + NEK6/NEK7 → p-3S,2T-NEK9:NEK6/NEK7
Takes place in: cytosol
NEK9 forms a tight complex with NEK6 or NEK7 (Roig et al. 2002, Belham et al. 2003) in the cytosol.
Where:
  NEK6/NEK7 = any of NEK6, NEK7
  p-3S,2T-NEK9:NEK6/NEK7 = complex of p-3S,2T-NEK9, NEK6/NEK7
PMID: 12840024, 12101123
Leads to: step 4

(4) NEK9 phosphorylates NEK6/NEK7
p-3S,2T-NEK9:NEK6/NEK7 + ATP → ADP + p-3S,2T-NEK9: p-S206-NEK6/ p-S195-NEK7
Takes place in: cytosol
Catalysed by: p-3S,2T-NEK9:NEK6/NEK7, protein serine/threonine kinase activity (active unit: p-3S,2T-NEK9) (EC 2.7.11.-)
NEK9, activated by CDK1- and PLK1-mediated phosphorylation, phosphorylates NEK6 on serine residue S206, and NEK7 on serine residue S195. S206 and S195 are located in the activation loop of NEK6 and NEK7, respectively. NEK6 activation is dependent on S206 phosphorylation, although phosphorylation at threonine T202 may augment NEK6 kinase activity. NEK7 activity also depends on phosphorylation of S195. NEK9 remains tightly associated with NEK6 (as well as NEK7) after phosphorylation, and may direct NEK6/NEK7 to specific target (Belham et al. 2003). In addition, irrespective of phosphorylation, binding of the non-catalytic C-terminus of NEK9 to NEK7 (as well as NEK6), relieves autoinhibitory conformation of NEK7/NEK6. The autoinhibitory conformation of NEK7 depends on the formation of a hydrogen bond between tyrosine Y97 (tyrosine Y108 in NEK6) and leucine L180. This Y97-involving hydrogen bond prevents the formation of a salt bridge between lysine K63 and glutamate E82 of NEK7, which is essential for catalysis. Binding of NEK9 is thought to disrupt the hydrogen bond between Y97 and L180 of NEK7 (Y108 and L191 of NEK6) and allow NEK7/NEK6 to achieve active conformation (Richards et al. 2009).
Where:
  p-3S,2T-NEK9: p-S206-NEK6/ p-S195-NEK7 = complex of p-3S,2T-NEK9, p-S206-NEK6/p-S195-NEK7
  p-S206-NEK6/p-S195-NEK7 = any of p-S206-NEK6, p-S195-NEK7
  p-S206-NEK6: with O-phospho-L-serine at 206
  p-S195-NEK7: with O-phospho-L-serine at 195
PMID: 12840024, 19941817
Leads on, in another pathway, to: NEK6 and NEK7 phosphorylate EML4 (in EML4 and NUDC in mitotic spindle formation); NEK6/NEK7 phosphorylates NUP98 (in Nuclear Pore Complex (NPC) Disassembly)

Participating genes (7): CCNB1, CCNB2, CDK1, NEK6, NEK7, NEK9, PLK1